Pathway figure: Fundamental aging mechanisms that contribute to sarcopenia
Paper: Experimental Models of Sarcopenia: Bridging Molecular Mechanism and Therapeutic Strategy. Sakulrat Mankhong, et al. Cells. 2020 Jun;9(6):1385. PMC7348939, F1
Candidate Homo sapiens genes, from OCR of the figure and alias matching: OPA1, MFN1, MFN2

Caption: Overview of the fundamental aging mechanisms that contribute to sarcopenia. During the aging process, a variety of stressors engage various cellular signaling cascades, ultimately facilitating the progression of sarcopenia. Several senescence-inducing stimuli cause senescence of satellite cells leading to the loss of capacity to repair upon muscle injury. Many of these stimuli cause the upregulation of p53–p21Cip1 and p16Ink4a pathways, which induce a temporal cell-cycle arrest by inhibiting cyclin-dependent kinase (CDK) 2 and CDK4/6, respectively. When cells enter a senescent state, the senescence-associated secretory phenotype (SASP) is expressed in those cells as a paracrine signaling pathway. “Inflammaging” and SASP production in senescent skeletal muscle cells converge on activation of nuclear factor kappa B (NF-κB) signaling, which induces upregulation of muscle ring finger 1 (MuRF1). Activation of the aging process causes mitochondrial dysfunction by deactivation of the sirtuin 1–peroxisome proliferator-activated receptor γ coactivator 1-α (PGC-1α) axis, which is primarily responsible for the maintenance of mitochondrial quality control. The accumulation of damaged mitochondrial DNA due to an imbalance in mitochondrial dynamics will be eliminated via mitophagy. However, under aging conditions, inefficient mitophagy eventually induces apoptosis. Aging interrupts the coordinated balance between protein synthesis and degradation, which activates and interconnects with multiple signaling pathways. Muscle atrophy F-box (MAFbx) and MuRF1, the major muscle-specific E3 ubiquitin ligases, are increased by activation of the transcription factor forkhead box O (FoxO) by aging stimuli, while the roles of Akt/mammalian target of the rapamycin (mTOR) signaling pathway in sarcopenia are controversial. Several possible mechanisms shown here could contribute to sarcopenia and be targets of intervention.
